Accumulation, Triglyceride leads to Increase, Mitochondrial dysfunction
Key event relationship 3162, AOP-Wiki
Upstream event: Accumulation, Triglyceride
Downstream event: Increase, Mitochondrial dysfunction

Part of:
- LXR activation leading to hepatic steatosis (AOP 34)